Reaction: L-Lactate + Acceptor <-> Pyruvate + Reduced acceptor (SABIO-RK)

Homo sapiens: (S)-2-hydroxy-acid oxidase (EC 1.1.3.15).
  - L-Lactate + Acceptor => Reduced acceptor + Pyruvate; rate law Michaelis-Menten; recombinant; pH 7, 30 °C; kcat/Km(L-Lactate) 28 ± 3 M^-1 s^-1, concentration(Acceptor) 5e-05 M, Km(L-Lactate) 0.0165 ± 0.0014 M, kcat 0.46 ± 0.01 s^-1
Lactobacillus brevis: Acting on the CH-OH group of donors (EC 1.1).
  - Acceptor + L-Lactate => Pyruvate + Reduced acceptor; pH 5.2, 30 °C; Km(L-Lactate) 0.0185 M, specific enz. activity 0.004583 M s^-1
Lactobacillus plantarum: Acting on the CH-OH group of donors (EC 1.1).
  - L-Lactate + Acceptor => Reduced acceptor + Pyruvate; pH 5.2, 30 °C; specific enz. activity 0.000605 M s^-1, Km(L-Lactate) 0.025 M
  - Acceptor + L-Lactate => Pyruvate + Reduced acceptor; pH 5.2, 30 °C; Km(L-Lactate) 0.0125 M, specific enz. activity 0.001933 M s^-1
Leuconostoc mesenteroides: Acting on the CH-OH group of donors (EC 1.1).
  - L-Lactate + Acceptor => Reduced acceptor + Pyruvate; pH 5.2, 30 °C; specific enz. activity 0.001825 M s^-1, Km(L-Lactate) 0.0154 M